Reaction: (S)-1-pyrroline-5-carboxylate (MNXM1105060) + guanidine (MNXM2828) + H2O (WATER) = L-hydroxyarginine (MNXM1371097)
Mass and charge balanced.
Compounds:
- (S)-1-pyrroline-5-carboxylate (MNXM1105060; chebi:17388), C5H6NO2, charge -1, SMILES O=C([O-])[C@@H]1CCC=N1
- guanidine (MNXM2828; chebi:30087), CH6N3, charge 1, SMILES [H]N([H])C(N([H])[H])=[N+]([H])[H]
- H2O (WATER; mnx:WATER), H2O, charge 0, SMILES [H]O[H]
- L-hydroxyarginine (MNXM1371097; seedM:cpd23915), C6H14N4O3, charge 0, SMILES NC(N=O)NCCC[C@H]([NH3+])C(=O)[O-]

The same reaction in each source database:
- ModelSEED: L-hydroxyarginine = H2O + H+ + 1-Pyrroline-5-carboxylate + Guanidine

Names: L-hydroxyarginine lyase; RXN-12536.c

Source identifiers: ModelSEED rxn22980
MetaNetX MNXR196672
